MNXR195535: 4-Hydroxy-2-oxohexanoate hydro-lyase

Reaction: cis-2-oxohex-4-enoic acid (MNXM1363905) + H2O (WATER) = H(+) (MNXM1) + (S)-4-hydroxy-2-oxohexanoate (MNXM728765)
Mass and charge balanced.
Compounds:
- cis-2-oxohex-4-enoic acid (MNXM1363905; chebi:38352), C6H8O3, charge 0, SMILES C/C=C\CC(=O)C(=O)O
- H2O (WATER; mnx:WATER), H2O, charge 0, SMILES [H]O[H]
- H(+) (MNXM1; mnx:PROTON), H, charge 1, SMILES [H+]
- (S)-4-hydroxy-2-oxohexanoate (MNXM728765; chebi:73142), C6H9O4, charge -1, SMILES CC[C@H](O)CC(=O)C(=O)[O-]
EC numbers: 4.2.1.132 (2-hydroxyhexa-2,4-dienoate hydratase); 4.2.1.80 (2-oxopent-4-enoate hydratase)

The same reaction in each source database:
- ModelSEED rxn04095 (4-Hydroxy-2-oxohexanoate hydro-lyase; 2-oxopent-4-enoate hydratase(p-xylene); R05864): H2O + 2-Hydroxy-cis-hex-2,4-dienoate = 4-Hydroxy-2-oxohexanoate
- ModelSEED rxn16807 ((2Z,4Z)-2-hydroxyhexa-2,4-dienoate hydro-lyase; 2-hydroxyhexa-2,4-dienoate hydratase; 4-hydroxy-2-oxohexanoate hydro-lyase [(2Z,4Z)-2-hydroxyhexa-2,4-dienoate-forming]; R09960): H2O + (2Z,4Z)-2-Hydroxyhexa-2,4-dienoate = 4-Hydroxy-2-oxohexanoate
